Glycine biosynthesis in Arabidopsis thaliana (Mouse-ear cress)

Class: Amino-acid biosynthesis

Sub-pathway: glycine from glyoxylate
Step 1 of 1: Glutamate--glyoxylate aminotransferase 1, gene GGAT1 (At1g23310), UniProt Q9LR30, EC 2.6.1.4, 2.6.1.2, 2.6.1.44, 2.6.1.-
  L-alanine + 2-oxoglutarate = pyruvate + L-glutamate [RHEA:19453] PMID:12529529
  glyoxylate + L-alanine = glycine + pyruvate [RHEA:24248] PMID:12529529
  glycine + 2-oxoglutarate = glyoxylate + L-glutamate [RHEA:14089] PMID:12529529
  Cofactors: pyridoxal 5'-phosphate
  Location: Peroxisome
  Function: Catalyzes the glutamate:glyoxylate (GGT or GGAT), alanine:glyoxylate (AGT), alanine:2-oxoglutarate (AKT) and glutamate:pyruvate (GPT) aminotransferase reactions in peroxisomes. Required for abscisic acid (ABA)- and stress-mediated responses in an H(2)O(2)-dependent manner. Functions as a photorespiratory aminotransferase that modulates amino acid content during photorespiration (GGAT activity); promotes serine, glycine and citrulline metabolism in response to light.
